EC 2.7.7.103: L-glutamine-phosphate cytidylyltransferase

Reaction catalysed:
- N(5)-phospho-L-glutamine + CTP + H(+) = N(5)-(cytidine 5'-diphosphoramidyl)-L-glutamine + diphosphate
Comments:
- The enzyme, characterized from the bacterium Campylobacter jejuni, is involved in formation of a unique O-methyl phosphoramidate modification on specific sugar residues within the bacterium's capsular polysaccharides.
Class: Transferases (EC 2.-.-.-) > Transferring phosphorus-containing groups (EC 2.7.-.-) > Nucleotidyltransferases (EC 2.7.7.-)
Rhea reactions: N(5)-phospho-L-glutamine + CTP + H(+) = N(5)-(cytidine 5'-diphosphoramidyl)-L-glutamine + diphosphate (RHEA:57308)
Pathways recorded on its proteins:
- Capsule biogenesis; capsule polysaccharide biosynthesis (1)

Swiss-Prot proteins (1 in 1 organisms):
- Campylobacter jejuni subsp. jejuni serotype O:2 (strain ATCC 700819 / NCTC 11168): Cj1416c (Q0P8J8)
